Organism: Coxiella burnetii (strain RSA 493 / Nine Mile phase I)

Sub-pathway: AMP from IMP
Step 1 of 2: Adenylosuccinate synthetase, gene purA (CBU_0998), UniProt Q83CV4, EC 6.3.4.4
  IMP + L-aspartate + GTP = N(6)-(1,2-dicarboxyethyl)-AMP + GDP + phosphate + 2 H(+) [RHEA:15753]
  Cofactors: Mg(2+)
  Location: Cytoplasm
  Function: Plays an important role in the de novo pathway of purine nucleotide biosynthesis. Catalyzes the first committed step in the biosynthesis of AMP from IMP.
  Evidence for the pathway: by sequence model

Pathway: AMP biosynthesis via de novo pathway (purine metabolism) in Coxiella burnetii (strain RSA 493 / Nine Mile phase I).
